Curated lipid reactions of one Homo sapiens enzyme (SwissLipids):

- H+ + NADPH + Prostaglandin D2 => 11beta-prostaglandin F2 + NADP+ [RHEA:45317]
- 11beta-prostaglandin F2 + NADP(+) => prostaglandin D2 + NADPH + H(+) [RHEA:45318]

The entry described above is AKR1C3 (Aldo-keto reductase family 1 member C3, P42330, 1), Homo sapiens.